Outline and compartmentation of isoprenoid biosynthesis in plants
Comprehensive Assessment of Transcriptional Regulation Facilitates Metabolic Engineering of Isoprenoid Accumulation in Arabidopsis. Iris Lange, et al. Plant Physiol. 2015 Nov;169(3):1595-1606. PMC4634052, F1

Outline and compartmentation of isoprenoid biosynthesis in plants. The enzymes involved in the and pathways are numbered as follows: 1, acetoacetyl-CoA thiolase (AACT); 2, 3-hydroxy-3-methylglutaryl-CoA synthase (HMGS); 3, 3-hydroxy-3-methylglutaryl-coenzyme A reductase (HMGR); 4, mevalonate kinase (MK); 5, phosphomevalonate kinase (PMK); 6, mevalonate 5-diphosphate decarboxylase (MPDC); 7, 1-deoxy-d-xylulose 5-phosphate synthase (DXS); 8, 1-deoxy-dxylulose 5-phosphate reductoisomerase (DXR); 9, 2C-methyl-d-erythritol 4-phosphate cytidyltransferase (MCT); 10, 4-(cytidine 5′-diphospho)-2C-methyl-d-erythritol kinase (CMK); 11, 2C-methyl-d-erythritol 2,4-cyclodiphosphate synthase (MDS); 12, 1-hydroxy-2-methyl-2-butenyl 4-phosphate synthase (HDS); and 13, (E)-4-hydroxy-3-methyl-but-2-enyl diphosphate reductase (HDR). Multistep reactions are depicted with hollow arrows. The potential exchange of isoprenoid intermediates across the plastidial envelope membrane (metabolic cross talk) is indicated with a gray circle. Evidence for the existence of an alternative pathway involving isopentenyl monophosphate (IP) has been presented, but its role in plants is currently unknown (depicted with broken arrows). ER, Endoplasmic reticulum.
